Biosynthesis of ansamycins in Xylella fastidiosa
Subsystem of Oliveira2022 - GSM Model of the Xylella fastidiosa’s_iMS508 (BioModels MODEL2205020002), a genome-scale metabolic model of Xylella fastidiosa. It holds 1 reaction and 1 gene.

reaction | equation | compartment | EC | gene rule | PMID
R06590__cytop: Aminofructose6-phosphate+D-Ribose5-phosphate=>Iminoerythrose4-phosphate+Sedoheptulose7-phosphate | D-Ribose 5-phosphate + Aminofructose 6-phosphate => Iminoerythrose 4-phosphate + Sedoheptulose 7-phosphate | cytoplasmic | 2.2.1.1 | B9J09_RS04985 | -